Organism: Anoxybacillus flavithermus WK1
Source: RegPrecise 3
Regulator type: Transcription factor
Regulation mode: repressor
Size: 7 genes in 4 operons
Method: comparative genomics reconstruction; positions are relative to the first gene's start codon

Regulated operons:
Operon yfiZ-yfhA-yusV-Aflv_1270
  Sites: TTTGAAAATGATTTTCGTT at -153 (score 5.4); AATGATAATCATTGTCAAT at -113 (score 6.2); ACTGATATTCGATATCAAA at -29 (score 4.9)
  yfiZ (Aflv_1267): Iron(III) siderophore transport permease
  yfhA (Aflv_1268): Iron(III) siderophore transport permease
  yusV (Aflv_1269): Iron(III)-siderophore transporter (ATP binding component)
  Aflv_1270: Uncharacterized Fe-S protein
Operon ykuP
  Sites: AAAGATAATCATTATCATT at -72 (score 6.1); GTTGAAAATGATTATCAAT at -41 (score 6)
  ykuP (Aflv_1475): Flavodoxin
Operon fer
  Site: ACTGATAAGCATTTTCAGT at -132 (score 5.3)
  fer (Aflv_1057): Ferredoxin
Operon feoA
  Site: ATTGAAAAAGGTTATCATT at -38 (score 5.6)
  feoA (Aflv_0305): Ferrous iron uptake system protein A

Regulon: Fur regulon
Biological process: Iron homeostasis
Effector: Iron ion, (Fe2+)
Regulator family: FUR
Regulator locus tag: Aflv_0995
Regulog: Fur - Bacillales
